Pathway: Aldosterone synthesis and secretion - Homo sapiens (human)
KEGG pathway hsa04925
Organism: Homo sapiens (human) (Eukaryotes > Animals > Mammals > Primates)
Class: Organismal Systems > Endocrine system

Aldosterone is a steroid hormone synthesized in and secreted from the outer layer of the adrenal cortex, the zona glomerulosa. Aldosterone plays an important role in the regulation of systemic blood pressure through the absorption of sodium and water. Angiotensin II (Ang II), potassium (K+) and adrenocorticotropin (ACTH) are the main extracellular stimuli which regulate aldosterone secretion. These physiological agonists all converge on two major intracellular signaling pathways: calcium (Ca2+) mobilization and an increase in cAMP production. The increase in cytosolic calcium levels activates calcium/calmodulin- dependent protein kinases (CaMK), and the increased cAMP levels stimulate the activity of cAMP-dependent protein kinase, or protein kinase A (PKA). The activated CaMK, and possibly PKA, activates transcription factors (NURR1 and NGF1B, CREB) to induce StAR and CYP11B2 expression, the early and late rate- limiting steps in aldosterone biosynthesis, respectively, thereby stimulating aldosterone secretion.

[Interactions and regulation]
AGT activates AGTR1.
AGTR1 activates GNA11/GNAQ.
GNA11/GNAQ activates PLCB1 group (PLCB1, PLCB2, PLCB3, PLCB4).
PLCB1 group activates D-myo-Inositol 1,4,5-trisphosphate and Diacylglycerol.
PLCB1 group indirectly inhibits KCNK3/KCNK9.
D-myo-Inositol 1,4,5-trisphosphate activates ITPR1/ITPR2/ITPR3.
Diacylglycerol activates PRKCA group (PRKCA, PRKCB, PRKCE, PRKCG).
PRKCA group acts indirectly on PRKD3/PRKD2/PRKD1 (phosphorylation).
PRKD3/PRKD2/PRKD1 activates the complex of ATF1 + CREB3 group (CREB3, CREB1, ATF2, ATF6B, CREB3L4, ATF4, CREB3L2, CREB3L3, CREB3L1, CREB5) by phosphorylation.
Calcium cation activates CALML6 group (CALML6, CALML5, CALM1, CALM2, CALM3, CALML3, CALML4).
CALML6 group activates CAMK1D group (CAMK1D, CAMK1G, CAMK4, CAMK2A, CAMK2B, CAMK2D, CAMK2G, CAMK1).
CAMK1D group activates the complex of ATF1 + CREB3 group by phosphorylation.
NR4A2 induces expression of CYP11B2 and STAR.
NR4A1 induces expression of CYP11B2 and STAR.
CREB3 group induces expression of CYP11B2 and STAR.
POMC is linked to MC2R (relation type not given).
MC2R activates GNAS.
GNAS activates ADCY1 group (ADCY1, ADCY2, ADCY3, ADCY5, ADCY6, ADCY7, ADCY8, ADCY9, ADCY4).
ADCY1 group activates 3',5'-Cyclic AMP.
3',5'-Cyclic AMP activates PRKACA/PRKACB/PRKACG.
PRKACA/PRKACB/PRKACG activates the complex of ATF1 + CREB3 group by phosphorylation.
NPPA activates NPR1.
NPR1 activates 3',5'-Cyclic GMP.
3',5'-Cyclic GMP activates PDE2A.

[Genes]
CREB3 (10488): cAMP responsive element binding protein 3 [K09048]
ADCY1 (107): adenylate cyclase 1 [K08041; EC 4.6.1.1]
ADCY2 (108): adenylate cyclase 2 [K08042; EC 4.6.1.1]
ADCY3 (109): adenylate cyclase 3 [K08043; EC 4.6.1.1]
ADCY5 (111): adenylate cyclase 5 [K08045; EC 4.6.1.1]
ADCY6 (112): adenylate cyclase 6 [K08046; EC 4.6.1.1]
ADCY7 (113): adenylate cyclase 7 [K08047; EC 4.6.1.1]
ADCY8 (114): adenylate cyclase 8 [K08048; EC 4.6.1.1]
ADCY9 (115): adenylate cyclase 9 [K08049; EC 4.6.1.1]
CREB1 (1385): cAMP responsive element binding protein 1 [K05870]
ATF2 (1386): activating transcription factor 2 [K04450]
ATF6B (1388): activating transcription factor 6 beta [K09049]
CREB3L4 (148327): cAMP responsive element binding protein 3 like 4 [K09048]
CYP11A1 (1583): cytochrome P450 family 11 subfamily A member 1 [K00498; EC 1.14.15.6]
CYP11B2 (1585): cytochrome P450 family 11 subfamily B member 2 [K07433; EC 1.14.15.4, 1.14.15.5]
CYP21A2 (1589): cytochrome P450 family 21 subfamily A member 2 [K00513; EC 1.14.14.16]
CALML6 (163688): calmodulin like 6 [K02183]
AGT (183): angiotensinogen [K09821]
AGTR1 (185): angiotensin II receptor type 1 [K04166]
ADCY4 (196883): adenylate cyclase 4 [K08044; EC 4.6.1.1]
DAGLB (221955): diacylglycerol lipase beta [K13806; EC 3.1.1.116]
PLCB1 (23236): phospholipase C beta 1 [K05858; EC 3.1.4.11]
ATP1B4 (23439): ATPase Na+/K+ transporting family member beta 4 [K01540]
PRKD3 (23683): protein kinase D3 [K06070; EC 2.7.11.13]
PRKD2 (25865): protein kinase D2 [K06070; EC 2.7.11.13]
GNA11 (2767): G protein subunit alpha 11 [K04635]
GNAQ (2776): G protein subunit alpha q [K04634]
GNAS (2778): GNAS complex locus [K04632]
NR4A1 (3164): nuclear receptor subfamily 4 group A member 1 [K04465]
HSD3B1 (3283): hydroxy-delta-5-steroid dehydrogenase, 3 beta- and steroid delta-isomerase 1 [K00070; EC 1.1.1.145, 5.3.3.1]
HSD3B2 (3284): hydroxy-delta-5-steroid dehydrogenase, 3 beta- and steroid delta-isomerase 2 [K00070; EC 1.1.1.145, 5.3.3.1]
ITPR1 (3708): inositol 1,4,5-trisphosphate receptor type 1 [K04958]
ITPR2 (3709): inositol 1,4,5-trisphosphate receptor type 2 [K04959]
ITPR3 (3710): inositol 1,4,5-trisphosphate receptor type 3 [K04960]
KCNJ5 (3762): potassium inwardly rectifying channel subfamily J member 5 [K04999]
KCNK3 (3777): potassium two pore domain channel subfamily K member 3 [K04914]
LDLR (3949): low density lipoprotein receptor [K12473]
LIPE (3991): lipase E, hormone sensitive type [K07188; EC 3.1.1.79]
MC2R (4158): melanocortin 2 receptor [K04200]
ATF1 (466): activating transcription factor 1 [K09053]
ATF4 (468): activating transcription factor 4 [K04374]
ATP1A1 (476): ATPase Na+/K+ transporting subunit alpha 1 [K01539; EC 7.2.2.13]
ATP1A2 (477): ATPase Na+/K+ transporting subunit alpha 2 [K01539; EC 7.2.2.13]
ATP1A3 (478): ATPase Na+/K+ transporting subunit alpha 3 [K01539; EC 7.2.2.13]
ATP1A4 (480): ATPase Na+/K+ transporting subunit alpha 4 [K01539; EC 7.2.2.13]
ATP1B1 (481): ATPase Na+/K+ transporting subunit beta 1 [K01540]
ATP1B2 (482): ATPase Na+/K+ transporting subunit beta 2 [K01540]
ATP1B3 (483): ATPase Na+/K+ transporting subunit beta 3 [K01540]
NPPA (4878): natriuretic peptide A [K12334]
NPR1 (4881): natriuretic peptide receptor 1 [K12323; EC 4.6.1.2]
ATP2B1 (490): ATPase plasma membrane Ca2+ transporting 1 [K05850; EC 7.2.2.10]
ATP2B2 (491): ATPase plasma membrane Ca2+ transporting 2 [K05850; EC 7.2.2.10]
ATP2B3 (492): ATPase plasma membrane Ca2+ transporting 3 [K05850; EC 7.2.2.10]
NR4A2 (4929): nuclear receptor subfamily 4 group A member 2 [K08558]
ATP2B4 (493): ATPase plasma membrane Ca2+ transporting 4 [K05850; EC 7.2.2.10]
KCNK9 (51305): potassium two pore domain channel subfamily K member 9 [K04919]
PDE2A (5138): phosphodiesterase 2A [K18283; EC 3.1.4.17]
CALML5 (51806): calmodulin like 5 [K02183]
PLCB2 (5330): phospholipase C beta 2 [K05858; EC 3.1.4.11]
PLCB3 (5331): phospholipase C beta 3 [K05858; EC 3.1.4.11]
PLCB4 (5332): phospholipase C beta 4 [K05858; EC 3.1.4.11]
POMC (5443): proopiomelanocortin [K05228]
PRKACA (5566): protein kinase cAMP-activated catalytic subunit alpha [K04345; EC 2.7.11.11]
PRKACB (5567): protein kinase cAMP-activated catalytic subunit beta [K04345; EC 2.7.11.11]
PRKACG (5568): protein kinase cAMP-activated catalytic subunit gamma [K04345; EC 2.7.11.11]
PRKCA (5578): protein kinase C alpha [K02677; EC 2.7.11.13]
PRKCB (5579): protein kinase C beta [K02677, K19662; EC 2.7.11.13, 2.7.11.13]
PRKCE (5581): protein kinase C epsilon [K18050; EC 2.7.11.13]
PRKCG (5582): protein kinase C gamma [K02677, K19663; EC 2.7.11.13, 2.7.11.13]
PRKD1 (5587): protein kinase D1 [K06070; EC 2.7.11.13]
CAMK1D (57118): calcium/calmodulin dependent protein kinase ID [K08794; EC 2.7.11.17]
CAMK1G (57172): calcium/calmodulin dependent protein kinase IG [K08794; EC 2.7.11.17]
CREB3L2 (64764): cAMP responsive element binding protein 3 like 2 [K09048]
STAR (6770): steroidogenic acute regulatory protein [K16931]
DAGLA (747): diacylglycerol lipase alpha [K13806; EC 3.1.1.116]
CACNA1C (775): calcium voltage-gated channel subunit alpha1 C [K04850]
CACNA1D (776): calcium voltage-gated channel subunit alpha1 D [K04851]
CACNA1F (778): calcium voltage-gated channel subunit alpha1 F [K04853]
CACNA1S (779): calcium voltage-gated channel subunit alpha1 S [K04857]
CALM1 (801): calmodulin 1 [K02183]
CALM2 (805): calmodulin 2 [K02183]
CALM3 (808): calmodulin 3 [K02183]
CALML3 (810): calmodulin like 3 [K02183]
CAMK4 (814): calcium/calmodulin dependent protein kinase IV [K05869; EC 2.7.11.17]
CAMK2A (815): calcium/calmodulin dependent protein kinase II alpha [K04515; EC 2.7.11.17]
CAMK2B (816): calcium/calmodulin dependent protein kinase II beta [K04515; EC 2.7.11.17]
CAMK2D (817): calcium/calmodulin dependent protein kinase II delta [K04515; EC 2.7.11.17]
CAMK2G (818): calcium/calmodulin dependent protein kinase II gamma [K04515; EC 2.7.11.17]
CREB3L3 (84699): cAMP responsive element binding protein 3 like 3 [K09048]
ORAI1 (84876): ORAI calcium release-activated calcium modulator 1 [K16056]
CAMK1 (8536): calcium/calmodulin dependent protein kinase I [K08794; EC 2.7.11.17]
CACNA1I (8911): calcium voltage-gated channel subunit alpha1 I [K04856]
CACNA1H (8912): calcium voltage-gated channel subunit alpha1 H [K04855]
CACNA1G (8913): calcium voltage-gated channel subunit alpha1 G [K04854]
CREB3L1 (90993): cAMP responsive element binding protein 3 like 1 [K09048]
CALML4 (91860): calmodulin like 4 [K02183]
SCARB1 (949): scavenger receptor class B member 1 [K13885]
CREB5 (9586): cAMP responsive element binding protein 5 [K09047]

[Compounds on the reference map, across all species]
NAD+; NADH; NADPH; NADP+; AMP; Calcium cation; Diacylglycerol; Cholesterol; Arachidonate; Potassium cation; Progesterone; 3',5'-Cyclic AMP; 3',5'-Cyclic GMP; 18-Hydroxycorticosterone; D-myo-Inositol 1,4,5-trisphosphate; Sodium cation; Aldosterone; Pregnenolone; Corticosterone; 11-Deoxycorticosterone; 12(S)-HETE; 12(R)-HETE

[Network elements]
Angiotensin-aldosterone signaling pathway (N00301): AngII -> AGTR1 -> GNAQ -> PLCB -> IP3 -> Ca2+ -> CALM -> CAMK -> CREB => CYP11B2 -> Aldosterone

[Drugs]
Corticotropin (USP/INN); Cosyntropin (USP); Trilostane (JAN/USAN); Bucladesine sodium (JAN); Tetracosactide acetate (JAN); Corticotropin zinc hydroxide; Saprisartan potassium (USAN); Seractide acetate (USAN); Corticotropin, repository (USP); Alsactide (INN); Bucladesine (INN); Giractide acetate (JAN); Giractide (INN); Osilodrostat (USAN/INN); Osilodrostat phosphate (JAN/USAN); Lorundrostat (USAN/INN); Lorundrostat hydrobromide (USAN); Baxdrostat (JAN/USAN/INN); Atumelnant (USAN/INN); Atumelnant maleate (USAN); Opevesostat (USAN/INN); Opevesostat tosylate (USAN); Vicadrostat (USAN/INN)

[Related pathways]
Steroid hormone biosynthesis; Arachidonic acid metabolism; Calcium signaling pathway; cGMP-PKG signaling pathway; cAMP signaling pathway; Renin-angiotensin system; Aldosterone-regulated sodium reabsorption

[References]
Hattangady NG et al. Acute and chronic regulation of aldosterone production. Mol Cell Endocrinol 350:151-62 (2012) doi:10.1016/j.mce.2011.07.034
Bollag WB. Regulation of aldosterone synthesis and secretion. Compr Physiol 4:1017-55 (2014) doi:10.1002/cphy.c130037
Spat A and Hunyady L. Control of aldosterone secretion: a model for convergence in cellular signaling pathways. Physiol Rev 84:489-539 (2004) doi:10.1152/physrev.00030.2003
Boon WC et al. Aldosterone secretion: a molecular perspective. Trends Endocrinol Metab 8:346-54 (1997) doi:10.1016/S1043-2760(97)00136-7
Bassett MH et al. The orphan nuclear receptors NURR1 and NGFIB regulate adrenal aldosterone production. Mol Endocrinol 18:279-90 (2004) doi:10.1210/me.2003-0005
Guagliardo NA et al. Minireview: aldosterone biosynthesis: electrically gated for our protection. Endocrinology 153:3579-86 (2012) doi:10.1210/en.2012-1339
Spat A et al. The role of mitochondrial Ca(2+) and NAD(P)H in the control of aldosterone secretion. Cell Calcium 52:64-72 (2012) doi:10.1016/j.ceca.2012.01.009
Spat A and Szanda G. Special features of mitochondrial Ca(2)(+) signalling in adrenal glomerulosa cells. Pflugers Arch 464:43-50 (2012) doi:10.1007/s00424-012-1086-y
Tsai LC and Beavo JA. The roles of cyclic nucleotide phosphodiesterases (PDEs) in steroidogenesis. Curr Opin Pharmacol 11:670-5 (2011) doi:10.1016/j.coph.2011.09.003
Delcayre C and Silvestre JS. Aldosterone and the heart: towards a physiological function? Cardiovasc Res 43:7-12 (1999) doi:10.1016/S0008-6363(99)00088-7
Lisurek M and Bernhardt R. Modulation of aldosterone and cortisol synthesis on the molecular level. Mol Cell Endocrinol 215:149-59 (2004) doi:10.1016/j.mce.2003.11.008
Miller WL. Steroid hormone synthesis in mitochondria. Mol Cell Endocrinol 379:62-73 (2013) doi:10.1016/j.mce.2013.04.014
Martinez-Arguelles DB and Papadopoulos V. Mechanisms mediating environmental chemical-induced endocrine disruption in the adrenal gland. Front Endocrinol (Lausanne) 6:29 (2015) doi:10.3389/fendo.2015.00029
